Protoporphyrin-IX biosynthesis in Shewanella sp. (strain MR-7)

Class: Porphyrin-containing compound metabolism

Sub-pathway: 5-aminolevulinate from L-glutamyl-tRNA(Glu)
Step 1 of 2: Glutamyl-tRNA reductase, gene hemA (Shewmr7_0796), UniProt Q0HYK9, EC 1.2.1.70
  (S)-4-amino-5-oxopentanoate + tRNA(Glu) + NADP(+) = L-glutamyl-tRNA(Glu) + NADPH + H(+) [RHEA:12344]
  Function: Catalyzes the NADPH-dependent reduction of glutamyl-tRNA(Glu) to glutamate 1-semialdehyde (GSA).
  Evidence for the pathway: by sequence model
Step 2 of 2: Glutamate-1-semialdehyde 2,1-aminomutase, gene hemL (Shewmr7_2975), UniProt Q0HSE6, EC 5.4.3.8
  (S)-4-amino-5-oxopentanoate = 5-aminolevulinate [RHEA:14265]
  Cofactors: pyridoxal 5'-phosphate
  Location: Cytoplasm
  Evidence for the pathway: by sequence model

Sub-pathway: coproporphyrinogen-III from 5-aminolevulinate
Step 2 of 4: Porphobilinogen deaminase, gene hemC (Shewmr7_3638), UniProt Q0HQI7, EC 2.5.1.61
  4 porphobilinogen + H2O = hydroxymethylbilane + 4 NH4(+) [RHEA:13185]
  Cofactors: dipyrromethane
  Evidence for the pathway: by sequence model
Step 4 of 4: Uroporphyrinogen decarboxylase, gene hemE (Shewmr7_3590), UniProt Q0HQN5, EC 4.1.1.37
  uroporphyrinogen III + 4 H(+) = coproporphyrinogen III + 4 CO2 [RHEA:19865]
  Location: Cytoplasm
  Evidence for the pathway: by sequence model

Sub-pathway: protoporphyrinogen-IX from coproporphyrinogen-III (O2 route)
Step 1 of 1: Oxygen-dependent coproporphyrinogen-III oxidase, gene hemF (Shewmr7_0033), UniProt Q0I0R6, EC 1.3.3.3
  coproporphyrinogen III + O2 + 2 H(+) = protoporphyrinogen IX + 2 CO2 + 2 H2O [RHEA:18257]
  Cofactors: a divalent metal cation
  Location: Cytoplasm
  Evidence for the pathway: by sequence model
